2-Oxoglutaryl-CoA
KEGG compound C20447
Also called: 2-Oxoglutaroyl-CoA

## Properties
  Formula: C26H40N7O20P3S
  Exact mass: 895.1262
  Mol weight: 895.62

## Reactions
  2-Oxoglutaryl-CoA + H2O <=> 2-Oxoglutarate + CoA (R10210)
  S-(5-Hydroxy-2-furoyl)-CoA + H2O <=> 2-Oxoglutaryl-CoA (R10211, EC 3.1.1.-)

## Pathways
  Furfural degradation (map00365)
  Metabolic pathways (map01100)
  Microbial metabolism in diverse environments (map01120)

## Cross-references
  PubChem: 163312184
